Regulon: EutR regulon
Species: Rhizobium sp. NGR234
Database: RegPrecise 3
Biological process: Ectoine utilization
Regulator family: GntR/MocR
Regulator locus tag: NGR_b23330
Regulog: EutR - Rhizobiales
Regulator type: Transcription factor
Size: 15 genes in 4 operons
Method: comparative genomics reconstruction; positions are relative to the first gene's start codon

Regulated operons:
Operon doeX
  Site: TCAAAATCAGCTCAAT at 4 (score 3.6)
  doeX (NGR_b23340): Transcriptional regulator, AsnC family
Operon EutR
  Site: ATTGAGCTGATTTTGA at -30 (score 3.6)
  EutR (NGR_b23330): Transcriptional regulator of GntR family with aminotransferase-like domain
Operon eutB-eutC-eutD-eutD
  Sites: ACTGTATTAGGTGAAT at -10 (score 3.1); TCGAACTTAAGTCTAG at 12 (score 3.3)
  eutB (NGR_a01490): ectoine utilization protein, threonine dehydratase (EC 4.3.1.19)
  eutC (NGR_a01480): ectoine utilization protein EutC
  eutD (NGR_a01470): ectoine utilization protein EutD, dipeptidase
  eutD (NGR_a01460): ectoine utilization protein EutD, dipeptidase
Operon ehuA-ehuB-ehuC-ehuD-eutA-eutB-eutC-eutD-eutE
  Sites: ATTGTCATGATATTAT at -142 (score 3.1); ATTGACATGATTTTGG at -119 (score 3.9)
  ehuA (NGR_b23320): ectoine/hydroxyectoine ABC transporter, ATP-binding protein
  ehuB (NGR_b23310): ectoine/hydroxyectoine ABC transporter, solute-binding protein
  ehuC (NGR_b23300): ectoine/hydroxyectoine ABC transporter, permease protein EhuC
  ehuD (NGR_b23290): ectoine/hydroxyectoine ABC transporter, permease protein EhuD
  eutA (NGR_b23280): ectoine utilization protein, pyridoxal-5'-phosphate-dependent decarboxylase/isomerase
  eutB (NGR_b23270): ectoine utilization protein, threonine dehydratase (EC 4.3.1.19)
  eutC (NGR_b23260): ectoine utilization protein EutC
  eutD (NGR_b23250): ectoine utilization protein EutD, dipeptidase
  eutE (NGR_b23240): ectoine utilization protein EutE, deacylase
